Reaction: alpha,alpha-trehalose + alpha,alpha'-trehalose 6,6'-bismycolate = 2 alpha, alpha'-trehalose 6-alpha-mycolate
Not balanced or not checked.
Compounds:
- alpha,alpha-trehalose (MNXM1364185; chebi:16551), C12H22O11, charge 0, SMILES OC[C@H]1O[C@H](O[C@H]2O[C@H](CO)[C@@H](O)[C@H](O)[C@H]2O)[C@H](O)[C@@H](O)[C@@H]1O
- alpha,alpha'-trehalose 6,6'-bismycolate (MNXM737336; chebi:18195), C76H142O15, charge 0, SMILES CCCCCC/C=C/CCCCCCCC(O)C(CCCCCCCCCCCCCC)C(=O)OC[C@H]1O[C@H](O[C@H]2O[C@H](COC(=O)C(CCCCCCCCCCCCCC)C(O)CCCCCCC/C=C/CCCCCC)[C@@H](O)[C@H](O)[C@H]2O)[C@H](O)[C@@H](O)[C@@H]1O
- alpha, alpha'-trehalose 6-alpha-mycolate (MNXM147327; metacycM:CPD1G-1344), C90H172O13, charge 0, SMILES CCCCCCCCCCCCCCCCCCCCCCCCCCC(C(=O)OC[C@H]1O[C@H](O[C@H]2O[C@H](CO)[C@@H](O)[C@H](O)[C@H]2O)[C@H](O)[C@@H](O)[C@@H]1O)[C@H](O)CCCCCCCCCCCCCCCC1CC1CCCCCCCCCCC1CC1CCCCCCCCCCCCCCCCCC

The same reaction in each source database:
- ModelSEED: 2 CPD1G-1344 = TRHL + alpha,alpha'-Trehalose 6,6'-bismycolate

Names: alpha,alpha'-trehalose-6-mycolate:alpha,alpha'-trehalose-6-mycolate 6'-mycolyltransferase; R07248

Source identifiers: ModelSEED rxn48575
MetaNetX MNXR188082
